Relations of Homo sapiens RPL14P1 in Comparative Toxicogenomics Database, through Pathway Commons

RPL14P1 is affected by chloropicrin [PMID 26352163]; dioxygen [PMID 24236059].